Enzyme: SGF29
Organism: Homo sapiens
Modification: acetylation
Protein name: SAGA-associated factor 29

Substrates and sites (the sources may list a subunit or partner of the modifying enzyme):
1. H3-3B: Lys10 [SIGNOR; PMID 34811519]; Lys15 [SIGNOR; PMID 34811519]
2. H3-4: Lys10 [SIGNOR; PMID 34811519]; Lys15 [SIGNOR; PMID 34811519]
3. H3-5: Lys10 [SIGNOR; PMID 34811519]; Lys15 [SIGNOR; PMID 34811519]
4. H3-7: Lys10 [SIGNOR; PMID 34811519]; Lys15 [SIGNOR; PMID 34811519]
5. H3C13: Lys10 [SIGNOR; PMID 34811519]; Lys15 [SIGNOR; PMID 34811519]
6. H3C3: Lys10 [SIGNOR; PMID 34811519]; Lys15 [SIGNOR; PMID 34811519]
7. H3Y1: Lys10 [SIGNOR; PMID 34811519]
8. H3Y2: Lys10 [SIGNOR; PMID 34811519]